peroxisome proliferator activated receptor promoter demethylation leads to Activation of PPAR
Key event relationship 2988, AOP-Wiki
Upstream event: peroxisome proliferator activated receptor promoter demethylation
Downstream event: Activation of PPAR

Part of:
- Demethylation of PPAR promotor leading to vascular disrupting effects (AOP 510)